26-Hydroxyecdysone
KEGG compound C16499

Properties:
Formula: C27H44O7
Exact mass: 480.3087
Mol weight: 480.63

Reactions:
Ecdysone <=> 26-Hydroxyecdysone (R08142, EC 1.-.-.-)

Pathways:
Insect hormone biosynthesis (map00981)

Cross-references:
CAS: 52717-49-4
PubChem: 47205795
NIKKAJI: J530.119J
